Drug: Kigikenchuto
KEGG drug D09063

Properties:
Component: Cinnamon bark, Peony root, Jujube, Ginger, Glycyrrhiza, Japanese angelica root, Saccharum granorum, Astragalus root

Efficacy:
Analeptic, Anti-inflammatory

Classification:
Classification of Japanese OTC drugs > Kampo preparations > 78 Kampo formulas (210 formulas)
Risk category of Japanese OTC drugs > Second-class OTC drugs > TCM formulas > Kigikenchuto
Traditional Chinese Medicine in Japan > Formulas > Formulas for Qi > Formulas for replenishing Qi
Traditional Chinese Medicine in Japan > Formulas > Formulas for blood > Formulas for replenishing blood
Traditional Chinese Medicine in Japan > Formulas > Formulas for pus discharge > Formulas for pus discharge

Cross-references:
PubChem: 96025744
